Targeting glial-specific neuroinflammation in migraine pathophysiology
Targeting glial-orchestrated neuroinflammation in migraine pathophysiology. Weiwei Lu, et al. J Headache Pain. 2026;27(1). PMC12924293, F4

Targeting glial-specific neuroinflammation in migraine pathophysiology. This review explores glial cell roles in migraine pathogenesis, focusing on cell-type-specific functions in central and peripheral pain mechanisms. Astrocytes and microglia drive cortical spreading depolarization and inflammation, while oligodendrocytes, schwann cells, and satellite glial cells modulate neuronal excitability and nociceptive signaling. The review highlights molecular triggers and signaling pathways of glial activation and connects basic glial biology to clinical strategies. Emerging therapeutic approaches, including nanoparticle delivery and glial-specific targeting, offer new avenues for migraine treatment. Illustrations were created via biorender (http://app.biorender.com)
